P(1),P(3)-bis(5'-adenosyl) triphosphate(4-) (Homo sapiens): relations recorded in HumanCyc
These relations were computed from reaction records, so a cited paper may support only one of the underlying steps.

P(1),P(3)-bis(5'-adenosyl) triphosphate(4-) is used to produce adenosine 5'-monophosphate(2-).